A KEGG ortholog group

[Pathways]
- Bacterial secretion system (map03070)

[Functional classification]
- KEGG Orthology (KO) > Brite Hierarchies > Protein families: signaling and cellular processes > Secretion system
- Secretion system > Type IV secretion system > Conjugal DNA-protein transfer (VirB/D) protein

The ortholog described above: type IV secretion system protein VirB5
KEGG ortholog K03200
Symbol: virB5, lvhB5

[Cross-references]
- COG: COG3701
- TC: 3.A.7

[References]
- Shirasu K et al. Characterization of the virB operon of an Agrobacterium tumefaciens Ti plasmid: nucleotide sequence and protein analysis. Mol Microbiol 4:1153-63 (1990) PMID:2233252
